A compound

Properties:
  Formula: C20H24N2O
  Exact mass: 308.1889
  Mol weight: 308.4174

Name of this compound: Borrecapine
KEGG compound C09051

Cross-references:
  CAS: 66408-14-8
  PubChem: 11243
  ChEBI: 3153
  3DMET: B02644
  NIKKAJI: J252.793F
